Nr2c1, nuclear receptor subfamily 2, group C, member 1 (Rattus norvegicus)

Lipid-related gene in the LIPID MAPS Proteome Database (LMP012983). Gene ID 252924. UniProt Q8VIJ4.

Synonyms: Tr2; Psg4; TR2-11;
Alternate names: nuclear receptor subfamily 2 group C member 1; testicular receptor 2; orphan receptor, TR2-11; orphan nuclear receptor TR2; pregnancy specific beta-1-glycoprotein 4; nuclear receptor subfamily 2, group H, member 1;
Map Location: 7q13
Summary: mouse Nr2c1 exhibits transcription factor, subtilase, ligand-dependent nuclear receptor and steroid hormone activities [RGD, Feb 2006]
Function: Orphan nuclear receptor. Binds the IR7 element in the promoter of its own gene in an autoregulatory negative feedback mechanism. Primarily repressor of a broad range of genes including ESR1 and RARB. Together with NR2C2, forms the core of the DRED (direct repeat erythroid-definitive) complex that represses embryonic and fetal globin transcription. Binds to hormone response elements (HREs) consisting of two 5'-AGGTCA-3' half site direct repeat consensus sequences. Also activator of OCT4 gene expression. Plays a fundamental role in early embryogenesis and regulates embryonic stem cell proliferation and differentiation. Mediator of retinoic acid-regulated preadipocyte proliferation (By similarity)
Ptm: Phosphorylated on several serine and threonine residues. Phosphorylation on Thr-210, stimulated by all-trans retinoic acid (atRA) mediates PML location and sumoylation in proliferating cells which then modulates its association with effector molecules, KAT2B and NRIP1. Phosphorylation on Ser-568 by PKC is important for protein stability and function as activator of RARB (By similarity)
Ptm: Sumoylation requires both PIAS1 and UBE2I. Sumoylation appears to dissociate NR2C1 from the PML nuclear bodies. Enhances the interaction with NRIP1 but inhibits interaction with KAT2B. In proliferating cells, stimulation by all-trans retinoic acid, activation of MAPK1-mediated phosphorylation and recruitment to PML bodies with subsequent sumoylation, suppresses OCT4 expression (By similarity)
Similarity: Belongs to the nuclear hormone receptor family. NR2 subfamily
Similarity: Contains 1 nuclear receptor DNA-binding domain
Subcellular Location: Nucleus {ECO:0000255 PROSITE- ProRule:PRU00407}. Nucleus, PML body . Note=Recruited by HDAC3, after all-trans retinoic acid stimulated MAPK1-mediated Thr-210 phosphorylation, to PML bodies for subsequent sumoylation
Subunit: Homodimer (By similarity). Heterodimer; with NR2C2 which is required for chromatin remodeling and for binding to promoter regions such as globin DR1 repeats (By similarity). Interacts with ESR1; the interaction prevents homodimerization of ESR1 and suppresses its transcriptional activity and cell growth. Interacts with NRIP1 (via its LXXLL motifs); the interaction provides corepressor activity. Interacts with HDAC3 (via the DNA-binding domain); the interaction recruits phosphorylated NR2C1 to PML bodies for sumoylation. Interacts with HDAC4 (via the DNA-binding domain). Interacts with PIAS1; the interaction is required for sumoylation of NR2C1. Interacts with UBE2I; the interaction is required for sumoylation of NR2C1. Interacts with KAT2B; the interaction acts as a corepressor of gene expression (By similarity)
Reactome pathways: Gene Expression; Generic Transcription Pathway; Nuclear Receptor transcription pathway
GO function: sequence-specific DNA binding (IEA); sequence-specific DNA binding transcription factor activity (IEA); steroid hormone receptor activity (IEA); zinc ion binding (IEA)
GO process: negative regulation of transcription from RNA polymerase II promoter (IEA); positive regulation of retinoic acid receptor signaling pathway (IEA); transcription, DNA-templated (IEA)
GO component: PML body (IEA)
Domains: Nuclear hormone receptor, ligand-binding; Nuclear hormone receptor, ligand-binding, core; Steroid hormone receptor; Zinc finger, NHR/GATA-type; Zinc finger, nuclear hormone receptor-type